Reaction: ATP + L-Tyrosine + tRNA(Tyr) minihelix <-> Diphosphate + AMP + L-Tyrosyl-tRNA(Tyr) minihelix (SABIO-RK)

Methanocaldococcus jannaschii: tyrosine---tRNA ligase (EC 6.1.1.1), tyrS (Q57834). Source: Major anticodon-binding region missing from an archaebacterial tRNA synthetase (PMID 10585437).
  - L-Tyrosine + ATP + tRNA(Tyr) minihelix => Diphosphate + L-Tyrosyl-tRNA(Tyr) minihelix + AMP; concentration(Enzyme) 2.5e-06 to 1.5e-05 M, concentration(tRNA(Tyr) minihelix) 1.5e-05 to 0.00016 M, concentration(L-Tyrosine) 0.0001 M, kcat/Km(tRNA(Tyr) minihelix) 10 M^-1 s^-1, concentration(ATP) 0.003 M